Pathway figure: Emerging role of PI3K/AKT-mediated epigenetic regulation in cancer
Paper: The emerging role of PI3K/AKT-mediated epigenetic regulation in cancer. Jennifer M Spangle, et al. Biochim Biophys Acta. ;1868(1):123-131. PMC5548615, F1
Text mining of the figure suggests these Homo sapiens genes: DNMT1, EZH2, PCNA, PML

Caption: Using multiple mechanisms, PI3K/AKT pathway activation primes chromatin for subsequent transcriptional activation. From Left to Right: The DNA methyltransferase DNMT1/3a dissociates with chromatin following phosphorylation by AKT, causing DNA hypomethylation at promoter CpG islands, which has been shown to increase gene expression. AKT-mediated phosphorylation of the histone methyltransferase EZH2 decreases EZH2 affinity for chromatin, reducing the repressive promoter-associated H3K27me3 modification. Phosphorylation of the histone demethylase KDM5A increases its cytoplasmic localization, thereby increasing promoter H3K4me3 and transcriptional competence. Histone acetyltransferase activity and substrate affinity of p300/CBP is enhanced with AKT phosphorylation, increasing H3K56 and other lysine acetylation and transcriptional activation. CBP phosphorylation at T1871 has also been shown to specifically reduce H3K18ac, thereby contributing to oncogenic growth. PI3K/AKT has also been reported to have other effects on chromatin; Bmi1 phosphorylation by AKT promotes H2A ubiquitination and AKT-mediated phosphorylation of the histone acetyltransferase MOZ affects alters p53 acetylation and function, both of which independently modulate tumor suppressor expression.
